EC 1.1.1.21: aldose reductase (BRENDA) (part 1 of 17)
Reaction: alditol + NAD(P)+ = aldose + NAD(P)H + H+
Class: Oxidoreductases > Acting on the CH-OH group of donors > With NAD+ or NADP+ as acceptor
Synonyms: 17betaHSD5, 20-alpha-HSD, 20-alpha-hydroxysteroid dehydrogenase, AdhA, AKR1B, AKR1B1, AKR1B10, AKR1B13, AKR1B14, AKR1B3, AKR1C3, AKR4C7, aldehyde reductase, alditol/NADP+ oxidoreductase, alditol: NADP+ 1-oxidoreductase, alditol:NAD(P)+1oxidoreductase, alditol:NADP 1-oxidoreductase, alditol:NADP oxidoreductase, aldo-keto reductase, aldo-keto reductase family 1 member B1, aldo-keto reductase family 1 member B7, aldoketo reductase 1C3, aldose reductase, aldose reductase 2, aldose reductase-like, aldose reductase-like protein, aldose xylose reductase, ALDRXV4, ALR, ALR1, ALR2, AR, ARI, BAR, EC 1.1.1.139, Fibroblast growth factor regulated protein, FR-1 protein, GRE3, HAR, HRAR, isobutyraldehyde reductase, More, MVDP, NADPH dependent xylose reductase, NADPH-aldopentose reductase, NADPH-aldose reductase, polyol dehydrogenase (NADP2), RLAR, small intestine reductase, TPN-polyol dehydrogenase, VAS deferens androgen-dependent protein, YqhD
BRENDA pathways: CDP-diacylglycerol biosynthesis; CO2 fixation in Crenarchaeota; ascorbate metabolism; chorismate metabolism; degradation of sugar acids; degradation of sugar alcohols; ethanol fermentation; glutamate and glutamine metabolism; glycolate and glyoxylate degradation; lipid metabolism; propanol degradation; tryptophan metabolism; tyrosine metabolism
KEGG pathways: Alanine, aspartate and glutamate metabolism; Ascorbate and aldarate metabolism; Biosynthesis of secondary metabolites; Butanoate metabolism; Fatty acid degradation; Folate biosynthesis; Fructose and mannose metabolism; Galactose metabolism; Glycerolipid metabolism; Glycerophospholipid metabolism; Glycolysis / Gluconeogenesis; Glyoxylate and dicarboxylate metabolism; Microbial metabolism in diverse environments; Nicotinate and nicotinamide metabolism; Pentose and glucuronate interconversions; Propanoate metabolism; Pyruvate metabolism; Retinol metabolism; Steroid hormone biosynthesis; Terpenoid backbone biosynthesis; Tryptophan metabolism; Tyrosine metabolism
MetaCyc pathways: (S)-propane-1,2-diol degradation; 1,3-dimethylbenzene degradation to 3-methylbenzoate; 1,4-dimethylbenzene degradation to 4-methylbenzoate; 3-chlorotoluene degradation II; 4-aminobutanoate degradation II; 4-aminobutanoate degradation III; 4-aminobutanoate degradation V; 4-hydroxyphenylacetate degradation; C20,20 CDP-archaeol biosynthesis; C25,25 CDP-archaeol biosynthesis; CDP-diacylglycerol biosynthesis I; CDP-diacylglycerol biosynthesis II; CDP-diacylglycerol biosynthesis III; D-arabinose degradation V; D-galactose degradation IV; D-galacturonate degradation IV; D-glucuronate degradation I; D-xylose degradation II; D-xylose degradation to ethylene glycol (engineered); L-arabinose degradation II; L-tryptophan degradation V (side chain pathway); L-tryptophan degradation VIII (to tryptophol); L-tryptophan degradation X (mammalian, via tryptamine); L-tyrosine degradation III; TCA cycle IV (2-oxoglutarate decarboxylase); acetaldehyde biosynthesis I; acetylene degradation (anaerobic); butanol and isobutanol biosynthesis (engineered); cytidine-5'-diphosphate-glycerol biosynthesis; detoxification of reactive carbonyls in chloroplasts; erythritol biosynthesis II; ethanol degradation I; ethanol degradation II; ethanolamine utilization; farnesylcysteine salvage pathway; glucosylglycerol biosynthesis; glycerol degradation II; glycerol degradation V; heterolactic fermentation; juvenile hormone III biosynthesis I; juvenile hormone III biosynthesis II; methylglyoxal degradation III; methylglyoxal degradation IV; methylglyoxal degradation V; mixed acid fermentation; nicotine degradation I (pyridine pathway); nicotine degradation II (pyrrolidine pathway); phenylethanol biosynthesis; pyruvate fermentation to butanol I; pyruvate fermentation to butanol II (engineered); pyruvate fermentation to ethanol I; pyruvate fermentation to ethanol II; pyruvate fermentation to ethanol III; pyruvate fermentation to hexanol (engineered); retinol biosynthesis; salicin biosynthesis; salicortin biosynthesis; salidroside biosynthesis; succinate fermentation to butanoate; superpathway of fermentation (Chlamydomonas reinhardtii); testosterone and androsterone degradation to androstendione (aerobic); the visual cycle I (vertebrates); toluene degradation to benzoate

Protein in Homo sapiens: studied in [Das 1985, Tanimoto 1991, Srivastava 1984, Wermuth 1982a, Wermuth 1982b, O'Brien 1980, Clements 1972, Ansari 1991, Bohren 1994, Sato 1995, Nishimura 1991, Petrash 1994, Ramana 2003, Ramana 2004, Cecconi 2002, Zaher 2002, Sotriffer 2004, Kaneko 2005, Balendiran 2005, Bohren 2005, Brownlee 2006, Tammali 2006, Kang 2005, Srivastava 2005, Pladzyk 2006]; studied in [Hwang 2005, Drel 2006, Kato 2006, Kaiserova 2006, Manzanaro 2006, Jiang 2006, Rakowitz 2007, Tammali 2007, Jung 2008a, Lee 2008b, Chethan 2008, Baba 2009, Del Corso 2008, Jung 2008b, Zhang 2010, Reddy 2008, Lee 2010, Van Zandt 2009, D'Souza 2009, Liu 2009, Ramana 2010, Kato 2009, Tammali 2011a, Rao 2012, Tammali 2011b]; studied in [Sekhon 2021]; AKR1B1 (P15121) [Kinoshita 2002, Ruiz 2004, Doorn 2003, El-Kabbani 2003, Jiang 2005, Steuber 2006, Biadene 2007, Wang 2007, Blakeley 2008, Maccari 2008, Carbone 2009, Eisenmann 2009, Cosconati 2009, Wang 2009, Carbone 2010, Zheng 2012b, Balestri 2015a, Balestri 2015b, Saito 2016, Thiagarajan 2016, Gopinath 2016, Yadav 2013, Baba 2013, Li 2014, Stefek 2015]; AKR1B1 (P15121) [Rechlin 2017, Rivelli 2018, Salem 2018, Chen 2020, Hao 2017, Cui 2017, Papastavrou 2017, Crespo 2018, Khan 2020, Hao 2019, D'Andrea 2020]; recombinant enzyme [Srivastava 2003, Srivastava 2004]; expressed in transgenic mice [Hwang 2004]; female and male [Brown 2005]; isoform hALR2 [Webb 2008]; recombinant protein [Lee 2008a]; AKR1B1 (P15121) (isoform ALR2) [Steuber 2007a, Steuber 2007b, Steuber 2008]; AKR1B10 (O60218) [Endo 2009a]; AKR1B1 (P15121) (ALR2) [Koukoulitsa 2010]; AKR1B1 (P15121) (ALR2 and AKR1B10) [Muthenna 2009]; AKR1C3 (P42330) [Schuster 2011]; AKR1B10 (O60218), AKR1B1 (P15121) [Ruiz 2013]
Reaction and mechanism in Homo sapiens: alditol + NAD(P)+ = aldose + NAD(P)H + H+ (reaction mechanism) [Bohren 1994, Petrash 1994]; alditol + NAD(P)+ = aldose + NAD(P)H + H+ (mechanism, proton is donated by Tyr48 hydroxyl to the substrate) [Ruiz 2004]; alditol + NAD(P)+ = aldose + NAD(P)H + H+ (the ordered bi-bi kinetic mechanism is controlled by hinges and latches of enzyme structure, residues R268, G213, and S226 are involved) [Bohren 2005]; alditol + NAD(P)+ = aldose + NAD(P)H + H+ (reaction mechanism, catalytic residues are Tyr48, Lys77, and His110, C-terminal loop residues Ala299, Leu300, Leu301, Ser302, Cys303 are involved in substrate and inhibitor binding) [Steuber 2006]; alditol + NAD(P)+ = aldose + NAD(P)H + H+ (after the catalytic event, a rearrangement of a bound ligand can trigger the opening of the safety-belt loop of G213-S226, initiating the release of the oxidized cofactor) [Biadene 2007]; alditol + NAD(P)+ = aldose + NAD(P)H + H+ (after the hydride donation step, the positive charge in the nicotinamide head stabilizes the neutral bridge between residues D43 and L77, allowing the relaxation of the tyrosine geometry toward the substrate head and the subsequent proton donation. After this last step, Y48 recoils to a locked geometry where the D43-L77 salt bridge is formed again and completes a tight four-charge sandwich involving the D(-), L(+), Y(-), and nicotinamide(+) head) [Blakeley 2008]
Natural substrates and products in Homo sapiens: aldose + NAD(P)H <=> alditol + NAD(P)+ [Das 1985, Tanimoto 1991, Srivastava 1984, Wermuth 1982a, Wermuth 1982b, O'Brien 1980, Clements 1972, Ansari 1991]; enzyme of sorbitol (polyol) pathway [Wermuth 1982a]; enzyme involved in metabolism of corticosteroids [Wermuth 1982b]; enzyme is a critical regulator of TNF-alpha-induced apoptotic signaling in endothelial cells [Ramana 2004]; D-glucose + NADPH + H+ -> sorbitol + NADP+ (the aldose reductase polyol pathway pathway and advanced glycation end products, AGEs, are involved in myocardial ischemic injury in diabetis, mechanism, AGE interacts with its receptor, RAGE, resulting in cardiac dysfunction, overview, genetic polymorphisms associated with the human aldose reductase gene have been found to be associated with diabetic complications, mechanisms implicated in polyol pathwaylinked functional abnormalities include myoinositol depletion and associated impaired phosphatidylinositol metabolism, osmotic imbalance due to accumulation of sorbitol, and decreased availability of NADPH) [Kaneko 2005]; aldose + NADPH + H+ -> alditol + NADP+ (upregulation of the enzyme by homocysteine in type II alveolar epithelial cells can lead to cell damage and pulmonary disease, overview) [Jiang 2005]; aldose + NADPH + H+ -> alditol + NADP+ [Bohren 2005, Manzanaro 2006, Jiang 2006, Del Corso 2008, Baba 2013]; the enzyme reduces toxic lipid aldehydes and their conjugates with glutathione, besides reducing aldo-sugars efficiently, inhibition of AR prevents growth factor-induced COX-2 activity, reduces COX-2 protein and mRNA, and significantly decreases activation of nuclear factor-KB and protein kinase C, and phosphorylation of PKC-B2 as well as progression of Caco-2 cell growth but has no effect on COX-1 activity, reduces PGE2 synthesis and lipid-adehyde signaling, e.g. by 4-hydroxy-trans-2-nonenal, overview [Tammali 2006]; DL-glyceraldehyde + NADPH + H+ -> glycerol + NADP+ [Kang 2005]; the enzyme may serve as an extrahepatic detoxification enzyme against endogenous and xenobiotic aldehydes in various tissues or cells [Kang 2005]; aldose + NADPH + H+ -> alditol + NADP+ (first and rate-limiting step in the polyol pathway, in which reduction of glucose to sorbitol is coupled with NADPH oxidation, the enzyme activity is negatively regulated by nitric oxide in the eye lens) [Srivastava 2005]; aldose + NADPH + H+ -> alditol + NADP+ (the enzyme prevents lipid aldehyde-induced cytotoxicity leading to apoptosis in cultured lens epithelial cells, effects of diverse saturated and unsaturated aldehydes, overview) [Pladzyk 2006]
Natural substrates and products in Homo sapiens: D-glucose + NADPH + H+ -> sorbitol + NADP+ (the aldose reductase pathway has been demonstrated to be a key component of myocardial ischemia reperfusion injury, inhibition of AR protects the ischemic myocardium and is associated with improved energy metabolism, overview, pharmacological inhibition of the enzyme or sorbitol dehydrogenase blocks JAK2 and STAT5 activation and is associated with lower lactate/pyruvate ratio and lower protein kinase C activity, mechanism, overview) [Hwang 2005]; aldose + NADPH + H+ -> alditol + NADP+ (increased enzyme activity and oxidative or nitrosative stress are involved in pathogenesis of diabetic nephropathy, overview) [Drel 2006]; aldose + NADPH + H+ -> alditol + NADP+ (first and rate-limiting step in the polyol pathway, in which reduction of glucose to sorbitol is coupled with NADPH oxidation) [Brown 2005]; the enzyme is involved in pathogenesis of diabetic disease [Brown 2005]; aldose + NADPH + H+ -> alditol + NADP+ (first and rate-limiting step in the polyol pathway) [Steuber 2006]; the enzyme regulates TGF-beta1-induced production of fibronectin and type IV collagen, overview [Jiang 2006]; D-glucose + NADPH + H+ -> sorbitol + NADP+ [Del Corso 2008, Muthenna 2009, Liu 2009, Ruiz 2013]; aldose reductase can mediate the transforming growth factor-beta1-induced fibronectin production, which may associate with activator protein-1 activation [Zhang 2010]; DL-glyceraldehyde + NADPH + H+ -> DL-glycerol + NADP+ [Lee 2010, Carbone 2010, Ramana 2010, Kato 2009]; D-glucose + NADPH + H+ -> sorbitol + NADP+ (aldose reductase, ALR2) [Van Zandt 2009]; sorbitol + NAD+ -> D-fructose + NADH + H+ (aldehyde reductase, ALR1) [Van Zandt 2009]; D-glucose + NADPH + H+ -> D-sorbitol + NADP+ (glucose free aldehyde is conceivably the form that is susceptible to the enzyme action) [Balestri 2015a]; D-glucose + NADPH + H+ -> D-sorbitol + NADP+ [Balestri 2015b]; due to the unavoidable presence of the hemiacetal, glucose reduction by aldose reductase occurs under different conditions with respect to other relevant enzyme substrates, such as alkanals and alkenals, coming from membrane lipid peroxidation [Balestri 2015b]; glyceraldehyde + NADPH + H+ -> glycerol + NADP+ [Li 2014]
Substrates and products in Homo sapiens: 2-D-deoxygalactose + NADPH -> ? [Das 1985]; alditol + NAD(P)+ <=> aldose + NAD(P)H [Das 1985, Tanimoto 1991, Srivastava 1984, Wermuth 1982a, Wermuth 1982b, O'Brien 1980, Clements 1972, Ansari 1991, Sato 1995, Nishimura 1991, Petrash 1994]; D-galactose + NAD(P)H <=> dulcitol + NAD(P)+ [Das 1985, Tanimoto 1991, Wermuth 1982a, Wermuth 1982b, Clements 1972, Sato 1995, Nishimura 1991]; D-glucose + NAD(P)H <=> sorbitol + NAD(P)+ [Das 1985, Tanimoto 1991, Wermuth 1982a, Wermuth 1982b, O'Brien 1980, Clements 1972, Ansari 1991, Sato 1995, Nishimura 1991, Petrash 1994]; D-glucuronate + NAD(P)H <=> ? [Das 1985, Tanimoto 1991, Wermuth 1982a, Wermuth 1982b, Ansari 1991, Sato 1995, Nishimura 1991]; D-ribose + NAD(P)H <=> ribitol + NAD(P)+ [Das 1985, Clements 1972]; propionaldehyde + NAD(P)H -> propanol + NAD(P)+ [Das 1985]; pyridine-3-aldehyde + NADPH + H+ <=> 3-pyridinemethanol + NADP+ [Das 1985]; pyridinecarboxaldehyde + NAD(P)H -> pyridylmethanol + NAD(P)+ (2-, 3- and 4-pyridinecarboxaldehyde) [Das 1985]; aldose + NAD(P)H <=> alditol + NAD(P)+ (wide specificity) [Tanimoto 1991, Ansari 1991]; D-xylose + NAD(P)H <=> xylitol + NAD(P)+ [Tanimoto 1991, Wermuth 1982a, Wermuth 1982b, Clements 1972, Sato 1995, Nishimura 1991]; DL-glyceraldehyde + NAD(P)H <=> glycerol + NAD(P)+ [Tanimoto 1991, Wermuth 1982b, Ansari 1991, Bohren 1994, Sato 1995, Nishimura 1991]; xylitol + NAD(P)+ <=> D-xylose + NAD(P)H + H+ [Tanimoto 1991, Wermuth 1982a, Wermuth 1982b, Clements 1972]; 11-deoxyisocorticosterone + NAD(P)H -> ? [Wermuth 1982a]; 2,3-bornanedione + NAD(P)H -> ? [Wermuth 1982a]; 20-isocortisol + NAD(P)H -> ? [Wermuth 1982a, Wermuth 1982b]; 20alpha-isocorticosterone + NAD(P)H -> ? [Wermuth 1982a, Wermuth 1982b]; 4-hydroxyphenylacetaldehyde + NAD(P)H -> 4-hydroxyphenylethyl alcohol + NAD(P)+ [Wermuth 1982a, Wermuth 1982b]; 4-hydroxyphenylglycolaldehyde + NAD(P)H -> ? [Wermuth 1982a, Wermuth 1982b]; 4-nitrobenzaldehyde + NAD(P)H -> 4-nitrobenzyl alcohol + NAD(P)+ [Wermuth 1982a, Wermuth 1982b, Ansari 1991, Bohren 1994]; butyraldehyde + NAD(P)H -> butanol + NAD(P)+ [Wermuth 1982a]; decanal + NAD(P)H -> decanol + NAD(P)+ [Wermuth 1982a]; indole-3-acetaldehyde + NAD(P)H -> indole-3-ethanol + NAD(P)+ [Wermuth 1982a, Wermuth 1982b]; oxidation of polyols to polyolaldehydes by NADP+ proceeds very slowly [Wermuth 1982a]; D-glyceraldehyde + NAD(P)H -> glycerol + NAD(P)+ [Wermuth 1982b]; L-glyceraldehyde + NADPH + H+ <=> glycerol + NADP+ [Wermuth 1982b, Nishimura 1991]

References:
[Das 1985] Das, B.; Srivastava, S.K. Purification and properties of aldose reductase and aldehyde reductase II from human erythrocyte (1985), Arch. Biochem. Biophys., 238, 670-679.
[Tanimoto 1991] Tanimoto, T.; Ohta, M.; Tanaka, A.; Ikemoto, I.; Machida, T. Purification and characterization of human testis aldose and aldehyde reductase (1991), Int. J. Biochem., 23, 421-428.
[Srivastava 1984] Srivastava, S.K.; Ansari, N.H.; Hair, G.A.; Das, B. Aldose and aldehyde reductases in human tissues (1984), Biochim. Biophys. Acta, 800, 220-227.
[Wermuth 1982a] Wermuth, B.; von Wartburg, J.P. Aldose reductase from human tissues (1982), Methods Enzymol., 89, 181-186.
[Wermuth 1982b] Wermuth, B.; Burgisser, H.; Bohren, K.; von Wartburg, J.P. Purification and characterization of human-brain aldose reductase (1982), Eur. J. Biochem., 127, 279-284.
[O'Brien 1980] O'Brien, M.M.; Schofield, P.J. Polyol-pathway enzymes of human brain. Partial purification and properties of aldose reductase and hexonate dehydrogenase (1980), Biochem. J., 187, 21-30.
[Clements 1972] Clements, R.S.; Winegrad, A.I. Purification of alditol: NADP oxidoreductase from human placenta (1972), Biochem. Biophys. Res. Commun., 47, 1473-1479.
[Ansari 1991] Ansari, N.H.; Bhatnagar, A.; Liu, S.; Srivastava, S.K. Purification and characterization of aldose reductase and aldehyde reductase from human kidney (1991), Biochem. Int., 25, 755-765.
[Bohren 1994] Bohren, K.M.; Grimshaw, C.E.; Lai, C.J.; Harrison, D.H.; Ringe, D.; Petsko, G.A.; Gabbay, K.H. Tyrosine-48 is the proton donor and histidine-110 directs substrate stereochemical selectivity in the reduction reaction of human aldose reductase: enzyme kinetics and crystal structure of the Y48H mutant enzyme (1994), Biochemistry, 33, 2021-2032.
[Sato 1995] Sato, S.; Old, S.; Carper, D.; Kador, P.F. Purification and characterization of recombinant human placental and rat lens aldose reductases expressed in Escherichia coli (1995), Adv. Exp. Med. Biol., 5, 259-268.
[Nishimura 1991] Nishimura, C.; Yamaoka, T.; Mizutani, M.; Yamashita, K.; Akera, T.; Tanimoto, T. Purification and characterization of the recombinant human aldose reductase expressed in baculovirus system (1991), Biochim. Biophys. Acta, 1078, 171-178.
[Petrash 1994] Petrash, J.M.; Tarle, I.; Wilson, D.K.; Quiocho, F.A. Aldose reductase catalysis and crystallography (1994), Diabetes, 43, 955-959.
[Kinoshita 2002] Kinoshita, T.; Miyake, H.; Fujii, T.; Takakura, S.; Goto, T. The structure of human recombinant aldose reductase complexed with the potent inhibitor zenarestat (2002), Acta Crystallogr. Sect. D, 58, 622-626.
[Ruiz 2004] Ruiz, F.; Hazemann, I.; Mitschler, A.; Joachimiak, A.; Schneider, T.; Karplus, M.; Podjarny, A. The crystallographic structure of the aldose reductase-IDD552 complex shows direct proton donation from tyrosine 48 (2004), Acta Crystallogr. Sect. D, 60, 1347-1354.
[Srivastava 2003] Srivastava, S.K.; Ramana, K.V.; Chandra, D.; Srivastava, S.; Bhatnagar, A. Regulation of aldose reductase and the polyol pathway activity by nitric oxide (2003), Chem. Biol. Interact., 143-144, 333-340.
[Doorn 2003] Doorn, J.A.; Srivastava, S.K.; Petersen, D.R. Aldose reductase catalyzes reduction of the lipid peroxidation product 4-oxonon-2-enal (2003), Chem. Res. Toxicol., 16, 1418-1423.
[Ramana 2003] Ramana, K.V.; Friedrich, B.; Bhatnagar, A.; Srivastava, S.K. Aldose reductase mediates cytotoxic signals of hyperglycemia and TNF-alpha in human lens epithelial cells (2003), FASEB J., 17, 315-317.
[Hwang 2004] Hwang, Y.C.; Kaneko, M.; Bakr, S.; Liao, H.; Lu, Y.; Lewis, E.R.; Yan, S.; Ii, S.; Itakura, M.; Rui, L.; Skopicki, H.; Homma, S.; Schmidt, A.M.; Oates, P.J.; Szabolcs, M.; Ramasamy, R. Central role for aldose reductase pathway in myocardial ischemic injury (2004), FASEB J., 18, 1192-1199.
[Ramana 2004] Ramana, K.V.; Bhatnagar, A.; Srivastava, S.K. Aldose reductase regulates TNF-alpha-induced cell signaling and apoptosis in vascular endothelial cells (2004), FEBS Lett., 570, 189-194.
[Cecconi 2002] Cecconi, I.; Scaloni, A.; Rastelli, G.; Moroni, M.; Vilardo, P.G.; Costantino, L.; Cappiello, M.; Garland, D.; Carper, D.; Petrash, J.M.; Del Corso, A.; Mura, U. Oxidative modification of aldose reductase induced by copper ion. Definition of the metal-protein interaction mechanism (2002), J. Biol. Chem., 277, 42017-42027.
[Srivastava 2004] Srivastava, S.; Spite, M.; Trent, J.O.; West, M.B.; Ahmed, Y.; Bhatnagar, A. Aldose reductase-catalyzed reduction of aldehyde phospholipids (2004), J. Biol. Chem., 279, 53395-53406.
[Zaher 2002] Zaher, N.; Nicolaou, I.; Demopoulos, V.J. Pyrrolylbenzothiazole derivatives as aldose reductase inhibitors (2002), J. Enzyme Inhib., 17, 131-135.
[El-Kabbani 2003] El-Kabbani, O.; Ramsland, P.; Darmanin, C.; Chung, R.P.; Podjarny, A. Structure of human aldose reductase holoenzyme in complex with statil: an approach to structure-based inhibitor design of the enzyme (2003), Proteins, 50, 230-238.
[Sotriffer 2004] Sotriffer, C.A.; Kramer, O.; Klebe, G. Probing flexibility and "induced-fit" phenomena in aldose reductase by comparative crystal structure analysis and molecular dynamics simulations (2004), Proteins, 56, 52-66.
[Kaneko 2005] Kaneko, M.; Bucciarelli, L.; Hwang, Y.C.; Lee, L.; Yan, S.F.; Schmidt, A.M.; Ramasamy, R. Aldose reductase and AGE-RAGE pathways: key players in myocardial ischemic injury (2005), Ann. N. Y. Acad. Sci., 1043, 702-709.
[Jiang 2005] Jiang, H.; Wang, X.F.; Fang, L.; Tang, C.; Zhu, Y.; Wang, X. Upregulation of aldose reductase by homocysteine in type II alveolar epithelial cells (2005), Biochem. Biophys. Res. Commun., 337, 1084-1091.
[Balendiran 2005] Balendiran, G.K.; Rajkumar, B. Fibrates inhibit aldose reductase activity in the forward and reverse reactions (2005), Biochem. Pharmacol., 70, 1653-1663.
[Bohren 2005] Bohren, K.M.; Brownlee, J.M.; Milne, A.C.; Gabbay, K.H.; Harrison, D.H. The structure of Apo R268A human aldose reductase: Hinges and latches that control the kinetic mechanism (2005), Biochim. Biophys. Acta, 1748, 201-212.
[Brownlee 2006] Brownlee, J.M.; Carlson, E.; Milne, A.C.; Pape, E.; Harrison, D.H. Structural and thermodynamic studies of simple aldose reductase-inhibitor complexes (2006), Bioorg. Chem., 34, 424-444.
[Tammali 2006] Tammali, R.; Ramana, K.V.; Singhal, S.S.; Awasthi, S.; Srivastava, S.K. Aldose reductase regulates growth factor-induced cyclooxygenase-2 expression and prostaglandin e2 production in human colon cancer cells (2006), Cancer Res., 66, 9705-9713.
[Kang 2005] Kang, E.S.; Kim, H.J.; Paek, K.S.; Jang, H.S.; Chang, K.C.; Lee, J.H.; Nishinaka, T.; Yabe-Nishimura, C.; Seo, H.G. Phorbol ester up-regulates aldose reductase expression in A549 cells: a potential role for aldose reductase in cell cycle modulation (2005), Cell. Mol. Life Sci., 62, 1146-1155.
[Srivastava 2005] Srivastava, S.; Tammali, R.; Chandra, D.; Greer, D.A.; Ramana, K.V.; Bhatnagar, A.; Srivastava, S.K. Regulation of lens aldose reductase activity by nitric oxide (2005), Exp. Eye Res., 81, 664-672.
[Pladzyk 2006] Pladzyk, A.; Ramana, K.V.; Ansari, N.H.; Srivastava, S.K. Aldose reductase prevents aldehyde toxicity in cultured human lens epithelial cells (2006), Exp. Eye Res., 83, 408-416.
[Hwang 2005] Hwang, Y.C.; Shaw, S.; Kaneko, M.; Redd, H.; Marrero, M.B.; Ramasamy, R. Aldose reductase pathway mediates JAK-STAT signaling: a novel axis in myocardial ischemic injury (2005), FASEB J., 19, 795-797.
[Drel 2006] Drel, V.R.; Pacher, P.; Stevens, M.J.; Obrosova, I.G. Aldose reductase inhibition counteracts nitrosative stress and poly(ADP-ribose) polymerase activation in diabetic rat kidney and high-glucose-exposed human mesangial cells (2006), Free Radic. Biol. Med., 40, 1454-1465.
[Brown 2005] Brown, K.E.; Broadhurst, K.A.; Mathahs, M.M.; Kladney, R.D.; Fimmel, C.J.; Srivastava, S.K.; Brunt, E.M. Immunodetection of aldose reductase in normal and diseased human liver (2005), Histol. Histopathol., 20, 429-436.
[Kato 2006] Kato, A.; Higuchi, Y.; Goto, H.; Kizu, H.; Okamoto, T.; Asano, N.; Hollinshead, J.; Nash, R.J.; Adachi, I. Inhibitory effects of Zingiber officinale Roscoe derived components on aldose reductase activity in vitro and in vivo (2006), J. Agric. Food Chem., 54, 6640-6644.
[Kaiserova 2006] Kaiserova, K.; Srivastava, S.; Hoetker, J.D.; Awe, S.O.; Tang, X.L.; Cai, J.; Bhatnagar, A. Redox activation of aldose reductase in the ischemic heart (2006), J. Biol. Chem., 281, 15110-15120.
[Steuber 2006] Steuber, H.; Zentgraf, M.; Podjarny, A.; Heine, A.; Klebe, G. High-resolution crystal structure of aldose reductase complexed with the novel sulfonyl-pyridazinone inhibitor exhibiting an alternative active site anchoring group (2006), J. Mol. Biol., 356, 45-56.
[Manzanaro 2006] Manzanaro, S.; Salva, J.; de la Fuente, J.A. Phenolic marine natural products as aldose reductase inhibitors (2006), J. Nat. Prod., 69, 1485-1487.
[Jiang 2006] Jiang, T.; Che, Q.; Lin, Y.; Li, H.; Zhang, N. Aldose reductase regulates TGF-beta1-induced production of fibronectin and type IV collagen in cultured rat mesangial cells (2006), Nephrology, 11, 105-112.
[Biadene 2007] Biadene, M.; Hazemann, I.; Cousido, A.; Ginell, S.; Joachimiak, A.; Sheldrick, G.M.; Podjarny, A.; Schneider, T.R. The atomic resolution structure of human aldose reductase reveals that rearrangement of a bound ligand allows the opening of the safety-belt loop (2007), Acta Crystallogr. Sect. D, 63, 665-672.
[Rakowitz 2007] Rakowitz, D.; Piccolruaz, G.; Pirker, C.; Matuszczak, B. Novel aldose reductase inhibitors derived from 6-[[(diphenylmethylene)amino]oxy]hexanoic acid (2007), Arch. Pharm., 340, 202-208.
[Webb 2008] Webb, L.J.; Boxer, S.G. Electrostatic fields near the active site of human aldose reductase: 1. New inhibitors and vibrational stark effect measurements (2008), Biochemistry, 47, 1588-1598.
[Lee 2008a] Lee, Y.S.; Kang, Y.H.; Jung, J.Y.; Kang, I.J.; Han, S.N.; Chung, J.S.; Shin, H.K.; Lim, S.S. Inhibitory constituents of aldose reductase in the fruiting body of Phellinus linteus (2008), Biol. Pharm. Bull., 31, 765-768.
[Tammali 2007] Tammali, R.; Ramana, K.V.; Srivastava, S.K. Aldose reductase regulates TNF-alpha -induced PGE2 production in human colon cancer cells (2007), Cancer Lett., 252, 299-306.
[Steuber 2007a] Steuber, H.; Heine, A.; Klebe, G. Structural and thermodynamic study on aldose reductase: nitro-substituted inhibitors with strong enthalpic binding contribution (2007), J. Mol. Biol., 368, 618-638.
[Steuber 2007b] Steuber, H.; Zentgraf, M.; La Motta, C.; Sartini, S.; Heine, A.; Klebe, G. Evidence for a novel binding site conformer of aldose reductase in ligand-bound state (2007), J. Mol. Biol., 369, 186-197.
[Steuber 2008] Steuber, H.; Heine, A.; Podjarny, A.; Klebe, G. Merging the binding sites of aldose and aldehyde reductase for detection of inhibitor selectivity-determining features (2008), J. Mol. Biol., 379, 991-1016.
[Wang 2007] Wang, S.; Yan, J.; Hao, D.; Niu, X.; Cheng, M. Synthesis and activity of a new series of (Z)-3-phenyl-2-benzoylpropenoic acid derivatives as aldose reductase inhibitors (2007), Molecules, 12, 885-895.
[Blakeley 2008] Blakeley, M.P.; Ruiz, F.; Cachau, R.; Hazemann, I.; Meilleur, F.; Mitschler, A.; Ginell, S.; Afonine, P.; Ventura, O.N.; Cousido-Siah, A.; Haertlein, M.; Joachimiak, A.; Myles, D.; Podjarny, A. Quantum model of catalysis based on a mobile proton revealed by subatomic x-ray and neutron diffraction studies of h-aldose reductase (2008), Proc. Natl. Acad. Sci. USA, 105, 1844-1848.
[Endo 2009a] Endo, S.; Matsunaga, T.; Mamiya, H.; Ohta, C.; Soda, M.; Kitade, Y.; Tajima, K.; Zhao, H.T.; El-Kabbani, O.; Hara, A. Kinetic studies of AKR1B10, human aldose reductase-like protein: endogenous substrates and inhibition by steroids (2009), Arch. Biochem. Biophys., 487, 1-9.
[Jung 2008a] Jung, H.A.; Yoon, N.Y.; Bae, H.J.; Min, B.S.; Choi, J.S. Inhibitory activities of the alkaloids from Coptidis Rhizoma against aldose reductase (2008), Arch. Pharm. Res., 31, 1405-1412.
[Lee 2008b] Lee, E.H.; Song, D.G.; Lee, J.Y.; Pan, C.H.; Um, B.H.; Jung, S.H. Inhibitory effect of the compounds isolated from Rhus verniciflua on aldose reductase and advanced glycation endproducts (2008), Biol. Pharm. Bull., 31, 1626-1630.
[Chethan 2008] Chethan, S.; Dharmesh, S.M.; Malleshi, N.G. Inhibition of aldose reductase from cataracted eye lenses by finger millet (Eleusine coracana) polyphenols (2008), Bioorg. Med. Chem., 16, 10085-10090.
[Maccari 2008] Maccari, R.; Ottana, R.; Ciurleo, R.; Rakowitz, D.; Matuszczak, B.; Laggner, C.; Langer, T. Synthesis, induced-fit docking investigations, and in vitro aldose reductase inhibitory activity of non-carboxylic acid containing 2,4-thiazolidinedione derivatives (2008), Bioorg. Med. Chem., 16, 5840-5852.
[Carbone 2009] Carbone, V.; Zhao, H.T.; Chung, R.; Endo, S.; Hara, A.; El-Kabbani, O. Correlation of binding constants and molecular modelling of inhibitors in the active sites of aldose reductase and aldehyde reductase (2009), Bioorg. Med. Chem., 17, 1244-1250.
[Baba 2009] Baba, S.P.; Wetzelberger, K.; Hoetker, J.D.; Bhatnagar, A. Posttranslational glutathiolation of aldose reductase (AKR1B1): a possible mechanism of protein recovery from S-nitrosylation (2009), Chem. Biol. Interact., 178, 250-258.
[Eisenmann 2009] Eisenmann, M.; Steuber, H.; Zentgraf, M.; Altenkaemper, M.; Ortmann, R.; Perruchon, J.; Klebe, G.; Schlitzer, M. Structure-based optimization of aldose reductase inhibitors originating from virtual screening (2009), ChemMedChem, 4, 809-819.
[Del Corso 2008] Del Corso, A.; Cappiello, M.; Mura, U. From a dull enzyme to something else: facts and perspectives regarding aldose reductase (2008), Curr. Med. Chem., 15, 1452-1461.
[Cosconati 2009] Cosconati, S.; Marinelli, L.; La Motta, C.; Sartini, S.; Da Settimo, F.; Olson, A.J.; Novellino, E. Pursuing aldose reductase inhibitors through in situ cross-docking and similarity-based virtual screening (2009), J. Med. Chem., 52, 5578-5581.
[Wang 2009] Wang, Z.; Ling, B.; Zhang, R.; Suo, Y.; Liu, Y.; Yu, Z.; Liu, C. Docking and molecular dynamics studies toward the binding of new natural phenolic marine inhibitors and aldose reductase (2009), J. Mol. Graph. Model., 28, 162-169.
[Jung 2008b] Jung, H.A.; Yoon, N.Y.; Kang, S.S.; Kim, Y.S.; Choi, J.S. Inhibitory activities of prenylated flavonoids from Sophora flavescens against aldose reductase and generation of advanced glycation endproducts (2008), J. Pharm. Pharmacol., 60, 1227-1236.
[Zhang 2010] Zhang, Y.; Huang, P.; Jiang, T.; Zhao, J.; Zhang, N. Role of aldose reductase in TGF-beta1-induced fibronectin synthesis in human mesangial cells (2010), Mol. Biol. Rep., 37, 2735-2742.
[Reddy 2008] Reddy, G.B.; Satyanarayana, A.; Balakrishna, N.; Ayyagari, R.; Padma, M.; Viswanath, K.; Petrash, J.M. Erythrocyte aldose reductase activity and sorbitol levels in diabetic retinopathy (2008), Mol. Vis., 14, 593-601.
[Lee 2010] Lee, Y.S.; Kim, S.H.; Jung, S.H.; Kim, J.K.; Pan, C.H.; Lim, S.S. Aldose reductase inhibitory compounds from Glycyrrhiza uralensis (2010), Biol. Pharm. Bull., 33, 917-921.
[Van Zandt 2009] Van Zandt, M.C.; Doan, B.; Sawicki, D.R.; Sredy, J.; Podjarny, A.D. Discovery of [3-(4,5,7-trifluoro-benzothiazol-2-ylmethyl)-pyrrolo[2,3-b]pyridin-1-yl]acetic acids as highly potent and selective inhibitors of aldose reductase for treatment of chronic diabetic complications (2009), Bioorg. Med. Chem. Lett., 19, 2006-2008.
[Carbone 2010] Carbone, V.; Giglio, M.; Chung, R.; Huyton, T.; Adams, J.; Maccari, R.; Ottana, R.; Hara, A.; El-Kabbani, O. Structure of aldehyde reductase in ternary complex with a 5-arylidene-2,4-thiazolidinedione aldose reductase inhibitor (2010), Eur. J. Med. Chem., 45, 1140-1145.
[Koukoulitsa 2010] Koukoulitsa, C.; Bailly, F.; Pegklidou, K.; Demopoulos, V.J.; Cotelle, P. Evaluation of aldose reductase inhibition and docking studies of 6-nitro and 6,6-dinitrorosmarinic acids (2010), Eur. J. Med. Chem., 45, 1663-1666.
[Muthenna 2009] Muthenna, P.; Suryanarayana, P.; Gunda, S.K.; Petrash, J.M.; Reddy, G.B. Inhibition of aldose reductase by dietary antioxidant curcumin: mechanism of inhibition, specificity and significance (2009), FEBS Lett., 583, 3637-3642.
[D'Souza 2009] D'Souza, D.R.; Salib, M.M.; Bennett, J.; Mochin-Peters, M.; Asrani, K.; Goldblum, S.E.; Renoud, K.J.; Shapiro, P.; Passaniti, A. Hyperglycemia regulates RUNX2 activation and cellular wound healing through the aldose reductase polyol pathway (2009), J. Biol. Chem., 284, 17947-17955.
[Liu 2009] Liu, H.Y.; Liu, S.S.; Qin, L.T.; Mo, L.Y. CoMFA and CoMSIA analysis of 2,4-thiazolidinediones derivatives as aldose reductase inhibitors (2009), J. Mol. Model., 15, 837-845.
[Ramana 2010] Ramana, K.V.; Tammali, R.; Srivastava, S.K. Inhibition of aldose reductase prevents growth factor-induced G1-S phase transition through the AKT/phosphoinositide 3-kinase/E2F-1 pathway in human colon cancer cells (2010), Mol. Cancer Ther., 9, 813-824.
[Kato 2009] Kato, A.; Yasuko, H.; Goto, H.; Hollinshead, J.; Nash, R.; Adachi, I. Inhibitory effect of rhetsinine isolated from Evodia rutaecarpa on aldose reductase activity (2009), Phytomedicine, 16, 258-261.
[Tammali 2011a] Tammali, R.; Reddy, A.B.; Srivastava, S.K.; Ramana, K.V. Inhibition of aldose reductase prevents angiogenesis in vitro and in vivo (2011), Angiogenesis, 14, 209-221.
[Rao 2012] Rao, V.R.; Muthenna, P.; Shankaraiah, G.; Akileshwari, C.; Babu, K.H.; Suresh, G.; Babu, K.S.; Chandra Kumar, R.S.; Prasad, K.R.; Yadav, P.A.; Petrash, J.M.; Reddy, G.B.; Rao, J.M. Synthesis and biological evaluation of new piplartine analogues as potent aldose reductase inhibitors (ARIs) (2012), Eur. J. Med. Chem., 57, 344-361.
[Zheng 2012b] Zheng, X.; Zhang, L.; Zhai, J.; Chen, Y.; Luo, H.; Hu, X. The molecular basis for inhibition of sulindac and its metabolites towards human aldose reductase (2012), FEBS Lett., 586, 55-59.
[Tammali 2011b] Tammali, R.; Saxena, A.; Srivastava, S.K.; Ramana, K.V. Aldose reductase inhibition prevents hypoxia-induced increase in hypoxia-inducible factor-1alpha (HIF-1alpha) and vascular endothelial growth factor (VEGF) by regulating 26 S proteasome-mediated protein degradation in human colon cancer cells (2011), J. Biol. Chem., 286, 24089-24100.
[Schuster 2011] Schuster, D.; Kowalik, D.; Kirchmair, J.; Laggner, C.; Markt, P.; Aebischer-Gumy, C.; Stroehle, F.; Moeller, G.; Wolber, G.; Wilckens, T.; Langer, T.; Odermatt, A.; Adamski, J. Identification of chemically diverse, novel inhibitors of 17beta-hydroxysteroid dehydrogenase type 3 and 5 by pharmacophore-based virtual screening (2011), J. Steroid Biochem. Mol. Biol., 125, 148-161.
[Balestri 2015a] Balestri, F.; Cappiello, M.; Moschini, R.; Rotondo, R.; Buggiani, I.; Pelosi, P.; Mura, U.; Del-Corso, A. L-Idose: an attractive substrate alternative to D-glucose for measuring aldose reductase activity (2015), Biochem. Biophys. Res. Commun., 456, 891-895.
[Balestri 2015b] Balestri, F.; Cappiello, M.; Moschini, R.; Rotondo, R.; Abate, M.; Del-Corso, A.; Mura, U. Modulation of aldose reductase activity by aldose hemiacetals (2015), Biochim. Biophys. Acta, 1850, 2329-2339.
[Saito 2016] Saito, R.; Suzuki, S.; Sasaki, K. Pterin-7-carboxamides as a new class of aldose reductase inhibitors (2016), Bioorg. Med. Chem. Lett., 26, 4870-4874.
[Thiagarajan 2016] Thiagarajan, D.; Ananthakrishnan, R.; Zhang, J.; OShea, K.M.; Quadri, N.; Li, Q.; Sas, K.; Jing, X.; Rosario, R.; Pennathur, S.; Schmidt, A.M.; Ramasamy, R. Aldose reductase acts as a selective derepressor of PPARgamma and the retinoic acid receptor (2016), Cell Rep., 15, 181-196.
[Ruiz 2013] Ruiz, F.X.; Cousido-Siah, A.; Mitschler, A.; Farres, J.; Pares, X.; Podjarny, A. X-ray structure of the V301L aldo-keto reductase 1B10 complexed with NADP+ and the potent aldose reductase inhibitor fidarestat: implications for inhibitor binding and selectivity (2013), Chem. Biol. Interact., 202, 178-185.
[Gopinath 2016] Gopinath, G.; Sankeshi, V.; Perugu, S.; Alaparthi, M.D.; Bandaru, S.; Pasala, V.K.; Chittineni, P.R.; Krupadanam, G.L.; Sagurthi, S.R. Design and synthesis of chiral 2H-chromene-N-imidazolo-amino acid conjugates as aldose reductase inhibitors (2016), Eur. J. Med. Chem., 124, 750-762.
[Yadav 2013] Yadav, U.C.; Ramana, K.V.; Srivastava, S.K. Aldose reductase regulates acrolein-induced cytotoxicity in human small airway epithelial cells (2013), Free Radic. Biol. Med., 65, 15-25.
[Baba 2013] Baba, S.P.; Hoetker, J.D.; Merchant, M.; Klein, J.B.; Cai, J.; Barski, O.A.; Conklin, D.J.; Bhatnagar, A. Role of aldose reductase in the metabolism and detoxification of carnosine-acrolein conjugates (2013), J. Biol. Chem., 288, 28163-28179.
[Li 2014] Li, L.; Chang, K.C.; Zhou, Y.; Shieh, B.; Ponder, J.; Abraham, A.D.; Ali, H.; Snow, A.; Petrash, J.M.; LaBarbera, D.V. Design of an amide N-glycoside derivative of beta-glucogallin: a stable, potent, and specific inhibitor of aldose reductase (2014), J. Med. Chem., 57, 71-77.
[Stefek 2015] Stefek, M.; Soltesova Prnova, M.; Majekova, M.; Rechlin, C.; Heine, A.; Klebe, G. Identification of novel aldose reductase inhibitors based on carboxymethylated mercaptotriazinoindole scaffold (2015), J. Med. Chem., 58, 2649-2657.
[Rechlin 2017] Rechlin, C.; Scheer, F.; Terwesten, F.; Wulsdorf, T.; Pol, E.; Fridh, V.; Toth, P.; Diederich, W.E.; Heine, A.; Klebe, G. Price for opening the transient specificity pocket in human aldose reductase upon ligand binding structural, thermodynamic, kinetic, and computational analysis (2017), ACS Chem. Biol., 12, 1397-1415 .
[Rivelli 2018] Rivelli, J.F.; Ochoa, A.L.; Santander, V.S.; Nigra, A.; Previtali, G.; Casale, C.H. Regulation of aldose reductase activity by tubulin and phenolic acid derivates (2018), Arch. Biochem. Biophys., 654, 19-26 .
[Salem 2018] Salem, M.G.; Abdel Aziz, Y.M.; Elewa, M.; Elshihawy, H.A.; Said, M.M. Molecular modelling and synthesis of spiroimidazolidine-2,4-diones with dual activities as hypoglycemic agents and selective inhibitors of aldose reductase (2018), Bioorg. Chem., 79, 131-144 .
[Chen 2020] Chen, H.; Zhang, X.; Zhang, X.; Fan, Z.; Liu, W.; Lei, Y.; Zhu, C.; Ma, B. Dihydrobenzoxazinone derivatives as aldose reductase inhibitors with antioxidant activity (2020), Bioorg. Med. Chem., 28, 115699 .
[Hao 2017] Hao, X.; Han, Z.; Li, Y.; Li, C.; Wang, X.; Zhang, X.; Yang, Q.; Ma, B.; Zhu, C. Synthesis and structure-activity relationship studies of phenolic hydroxyl derivatives based on quinoxalinone as aldose reductase inhibitors with antioxidant activity (2017), Bioorg. Med. Chem. Lett., 27, 887-892 .
[Cui 2017] Cui, F.; Liu, L.; Tang, H.; Yang, K.; Li, Y. Construction of explicit models to correlate the structure and the inhibitory activity of aldose reductase Flavonoids and sulfonyl-pyridazinones as inhibitors (2017), Chem. Biol. Drug Des., 89, 482-491 .
[Papastavrou 2017] Papastavrou, N.; Chatzopoulou, M.; Ballekova, J.; Cappiello, M.; Moschini, R.; Balestri, F.; Patsilinakos, A.; Ragno, R.; Stefek, M.; Nicolaou, I. Enhancing activity and selectivity in a series of pyrrol-1-yl-1-hydroxypyrazole-based aldose reductase inhibitors The case of trifluoroacetylation (2017), Eur. J. Med. Chem., 130, 328-335 .
[Crespo 2018] Crespo, I.; Gimenez-Dejoz, J.; Porte, S.; Cousido-Siah, A.; Mitschler, A.; Podjarny, A.; Pratsinis, H.; Kletsas, D.; Pares, X.; Ruiz, F.X.; Metwally, K.; Farres, J. Design, synthesis, structure-activity relationships and X-ray structural studies of novel 1-oxopyrimido[4,5-c]quinoline-2-acetic acid derivatives as selective and potent inhibitors of human aldose reductase (2018), Eur. J. Med. Chem., 152, 160-174 .
[Khan 2020] Khan, M.S.; Qais, F.A.; Rehman, M.T.; Ismail, M.H.; Alokail, M.S.; Altwaijry, N.; Alafaleq, N.O.; AlAjmi, M.F.; Salem, N.; Alqhatani, R. Mechanistic inhibition of non-enzymatic glycation and aldose reductase activity by naringenin Binding, enzyme kinetics and molecular docking analysis (2020), Int. J. Biol. Macromol., 159, 87-97 .
[Sekhon 2021] Sekhon, G.; Singh, B.; Singh, R. Role of Cys-298 in specific recognition of glutathione by aldose reductase (2021), J. Biomol. Struct. Dyn., FEHLT, 1-9 .
[Hao 2019] Hao, X.; Qi, G.; Ma, H.; Zhu, C.; Han, Z. Novel 2-phenoxypyrido[3,2-b]pyrazin-3(4H)-one derivatives as potent and selective aldose reductase inhibitors with antioxidant activity (2019), J. Enzyme Inhib. Med. Chem., 34, 1368-1372 .
[D'Andrea 2020] D'Andrea, F.; Sartini, S.; Piano, I.; Franceschi, M.; Quattrini, L.; Guazzelli, L.; Ciccone, L.; Orlandini, E.; Gargini, C.; La Motta, C.; Nencetti, S. Oxy-imino saccharidic derivatives as a new structural class of aldose reductase inhibitors endowed with anti-oxidant activity (2020), J. Enzyme Inhib. Med. Chem., 35, 1194-1205 .